# Glucose-6-phosphatase (gene G6PC, UniProt Q29RU6, BMDBP00165)

Organism: Bos taurus
Type: enzyme
EC: 3.1.3.9
General function: Involved in glucose-6-phosphatase activity
Specific function: Hydrolyzes glucose-6-phosphate to glucose in the endoplasmic reticulum. Forms with the glucose-6-phosphate transporter (SLC37A4/G6PT) the complex responsible for glucose production through glycogenolysis and gluconeogenesis. Hence, it is the key enzyme in homeostatic regulation of blood glucose levels (By similarity).

## Reactions
Glucose 1-phosphate + Water => D-Glucose + Hydrogen phosphate
Glucose 6-phosphate + Water <=> D-Glucose + Hydrogen phosphate
Alpha-D-Glucose + Hydrogen phosphate => Glucose 6-phosphate + Water

## Associated metabolites
Glucose 6-phosphate; Phosphate

## Pathways
Carbohydrate biosynthesis; Galactose Metabolism (SMP0087225); Gluconeogenesis (SMP0087223); Glycolysis (SMP0087222); Lactose Synthesis (SMP0087229)